Organism: Corynebacterium glutamicum (strain R)

Sub-pathway: D-glyceraldehyde 3-phosphate and glycerone phosphate from D-glucose
Step 2 of 4: Glucose-6-phosphate isomerase, gene pgi (cgR_0966), UniProt A4QCJ4, EC 5.3.1.9
  alpha-D-glucose 6-phosphate = beta-D-fructose 6-phosphate [RHEA:11816]
  Location: Cytoplasm
  Evidence for the pathway: by sequence model

Sub-pathway: D-glyceraldehyde 3-phosphate from glycerone phosphate
Step 1 of 1: Triosephosphate isomerase, gene tpiA (cgR_1634), UniProt A4QEG0, EC 5.3.1.1
  D-glyceraldehyde 3-phosphate = dihydroxyacetone phosphate [RHEA:18585]
  Location: Cytoplasm
  Function: Involved in the gluconeogenesis. Catalyzes stereospecifically the conversion of dihydroxyacetone phosphate (DHAP) to D-glyceraldehyde-3-phosphate (G3P).
  Evidence for the pathway: by sequence model

Sub-pathway: pyruvate from D-glyceraldehyde 3-phosphate
Step 2 of 5: Phosphoglycerate kinase, gene pgk (cgR_1635), UniProt A4QEG1, EC 2.7.2.3
  (2R)-3-phosphoglycerate + ATP = (2R)-3-phospho-glyceroyl phosphate + ADP [RHEA:14801]
  Location: Cytoplasm
  Evidence for the pathway: by sequence model
Step 3 of 5: 2,3-bisphosphoglycerate-dependent phosphoglycerate mutase, gene gpmA (cgR_0474), UniProt A4QB41, EC 5.4.2.11
  (2R)-2-phosphoglycerate = (2R)-3-phosphoglycerate [RHEA:15901]
  Function: Catalyzes the interconversion of 2-phosphoglycerate and 3-phosphoglycerate.
  Evidence for the pathway: by sequence model
Step 4 of 5: Enolase, gene eno (cgR_1071), UniProt A4QCV0, EC 4.2.1.11
  (2R)-2-phosphoglycerate = phosphoenolpyruvate + H2O [RHEA:10164]
  Cofactors: Mg(2+)
  Location: Cytoplasm. Secreted. Cell surface
  Evidence for the pathway: by sequence model

Pathway: glycolysis (carbohydrate degradation) in Corynebacterium glutamicum (strain R).
